Curated chemical-gene interactions, Comparative Toxicogenomics Database
Organism: Biomphalaria glabrata

Interactions in context:
- SOD1 protein results in increased chemical synthesis of the compound (PMID 16564582)

Compound: Hydrogen Peroxide (MeSH D006861)
